Cephalexin
Homo sapiens, Comparative Toxicogenomics Database, MeSH D002506

Cephalexin affects the expression of mRNA:
- HLA-DPA1 (PMID 25811541)

Effects on cell and tissue processes:
- Cephalexin results in decreased leukocyte chemotaxis, in Neutrophils, Cells, Cultured (PMID 7236361)
